Organism: Homo sapiens

Regulation collected from pathway and interaction resources:
- Signalling regulators without a cited paper, each activates [this gene product]: MMP2, MMP20 [Wang]
- CEBPA (CCAAT/enhancer-binding protein alpha) induces transcription of [this gene product] [Pavlidis2021; PMID 16674681]
- YY1 (Transcriptional repressor protein YY1) represses transcription of [this gene product] [Pavlidis2021; PMID 16674681]

Intercellular roles and location: ecm, extracellular, ligand, secreted

Target: AMELY
Identifier: Q99218
Protein name: Amelogenin, Y isoform